Organism: Homo sapiens

Regulation collected from pathway and interaction resources:
AR (Androgen receptor) regulates transcription of [this gene product] [HTRIdb; PMID 20610535]

Intercellular roles and location: transmembrane

Target: YWHAH-AS1
Identifier: Q9Y442
Protein name: Putative uncharacterized protein YWHAH-AS1